Hepatic metabolomics reveals that liver injury increases PCB 126-induced oxidative stress and metabolic dysfunction
Hepatic metabolomics reveals that liver injury increases PCB 126-induced oxidative stress and metabolic dysfunction. Pan Deng, et al. Chemosphere. ;217:140-149. PMC6626632, F3

Black arrows: metabolites changes in CD+PCB 126 vs CD groups; red arrows: metabolites changes in MCD+PCB 126 vs MCD groups. Arrows with asterisk indicate hepatic gene expression changes. The bar chart represents the relative levels of uric acid in mice liver. The LC-MS peak area of uric acid was log transformed and normalized with its median value. Bars represent mean ± S.E.M. of six animals in each group. Different subscript letters (a, b, c) indicate statistical significance (p<0.05) by two-way ANOVA analysis. DHAP: dihydroxyacetone phosphate; PRPP: phosphoribosyl pyrophosphate; AICAR: 5-aminoimidazole-4-carboxamide ribonucleotide, IMP: inosine monophosphate, AMP: adenosine monophosphate; GMP: guanosine monophosphate; UMP: uridine monophosphate; CMP: cytidine monophosphate.
